Reaction: (3R,6R)-6-hydroxy-3-isopropenylheptanoate (MNXM1107159) + NADPH (MNXM738702) = (6E)-8-oxogeranial (MNXM1790) + NADP(+) (MNXM5) + H2O (WATER)
Not balanced or not checked.
Compounds:
- (3R,6R)-6-hydroxy-3-isopropenylheptanoate (MNXM1107159; chebi:64225), C10H17O3, charge -1, SMILES C=C(C)[C@H](CC[C@@H](C)O)CC(=O)[O-]
- NADPH (MNXM738702; chebi:57783), C21H26N7O17P3, charge -4, SMILES NC(=O)C1=CN([C@@H]2O[C@H](COP(=O)([O-])OP(=O)([O-])OC[C@H]3O[C@@H](N4C=NC5=C4N=CN=C5N)[C@H](OP(=O)([O-])[O-])[C@@H]3O)[C@@H](O)[C@H]2O)C=CC1
- (6E)-8-oxogeranial (MNXM1790; chebi:64239), C10H14O2, charge 0, SMILES C/C(C=O)=C\CC/C(C)=C/C=O
- NADP(+) (MNXM5; chebi:58349), C21H25N7O17P3, charge -3, SMILES NC(=O)C1=CC=C[N+]([C@@H]2O[C@H](COP(=O)([O-])OP(=O)([O-])OC[C@H]3O[C@@H](N4C=NC5=C4N=CN=C5N)[C@H](OP(=O)([O-])[O-])[C@@H]3O)[C@@H](O)[C@H]2O)=C1
- H2O (WATER; mnx:WATER), H2O, charge 0, SMILES [H]O[H]

The same reaction in each source database:
- ModelSEED: H2O + NADP + 2 H+ + 8-Oxogeranial = NADPH + (3R,6R)-6-hydroxy-3-isopropenylheptanoate

Names: aldehyde dehydrogenase [NAD(P)+]; ALDEHYDE-DEHYDROGENASE-NADORNOP+-RXN.c.metaexp.CPD-10047_CPD-9978_NADP_NADPH; ALDH; aldehyde:NAD(P)+ oxidoreductase; aldehyde dehydrogenase [NAD(P)(+)]
EC numbers: 1.2.1.5 (aldehyde dehydrogenase [NAD(P)(+)])
Source identifiers: ModelSEED rxn36398
MetaNetX MNXR181715
